Activation, SREBF1
Key event 457, AOP-Wiki

Level of organisation: Molecular
Cell type: hepatocyte
Component: process signaling (GO:0023052), object sterol regulatory element-binding protein 1 (PR:000015611), action increased
Component: process SREBP signaling pathway (GO:0032933), object sterol regulatory element-binding protein 1 (PR:000015611), action increased
Upstream events: Activation, LXR; peroxisome proliferator activated receptor promoter demethylation; Activation, AKT2
Downstream events: Up Regulation, SCD-1; Increase, Liver steatosis

Part of:
- NR1I3 (CAR) suppression leading to hepatic steatosis (AOP 58, as key event)
- AKT2 activation leading to hepatic steatosis (AOP 62, as key event)